ACE2 increased shedding
Key event 1938, AOP-Wiki

Level of organisation: Molecular

Part of:
- ACE2 downregulation following SARS-CoV-2 infection triggers dysregulation of RAAS and can lead to heart failure. (AOP 427, as key event)